Organism: Escherichia coli K-12 MG1655
EC: 1.17.1.4
General function: Involved in flavin adenine dinucleotide binding
Specific function: Presumed to be a dehydrogenase, but possibly an oxidase. Participates in limited purine salvage (requires aspartate) but does not support aerobic growth on purines as the sole carbon source (purine catabolism)

## Pathways
adenosine nucleotides degradation (PW002091)

## Metabolites
Hydrogen ion; Hypoxanthine; NAD; NADH; Uric acid; Water; Xanthine

## Gene Ontology
Function: adenyl nucleotide binding; binding; catalytic activity; FAD or FADH2 binding; nucleoside binding; oxidoreductase activity; purine nucleoside binding
Process: metabolic process; oxidation reduction

## References
PMID 9278503, PMID 16738553, PMID 10986234

Protein: Xanthine dehydrogenase FAD-binding subunit (xdhB, b2867, UniProt Q46800)